hsa-miR-4789-5p
Homo sapiens, miRTarBase

Content: experimentally tested microRNA to target interactions; genes are those of the organism named

Weak evidence from HITS-CLIP, PMID 19536157 (3):
C1orf52 RAPH1 SPCS2

Weak evidence from HITS-CLIP, PMID 21572407 (25):
- ARHGEF11 (Rho guanine nucleotide exchange factor 11)
- B4GALT6 (beta-1,4-galactosyltransferase 6)
- C18orf32 (chromosome 18 open reading frame 32)
- CALHM5 (calcium homeostasis modulator family member 5)
- CCN4 (cellular communication network factor 4)
- CHAF1B (chromatin assembly factor 1 subunit B)
- CNTNAP5 (contactin associated protein family member 5)
- FAM47E-STBD1 (FAM47E-STBD1 readthrough)
- FHIP2A (FHF complex subunit HOOK interacting protein 2A)
- GREB1L (GREB1 like retinoic acid receptor coactivator)
- LATS2 (large tumor suppressor kinase 2)
- MTF1 (metal regulatory transcription factor 1)
- NBPF10 (NBPF member 10)
- NR2C2 (nuclear receptor subfamily 2 group C member 2)
- PAPPA (pappalysin 1)
- PCDH7 (protocadherin 7)
- ROCK2 (Rho associated coiled-coil containing protein kinase 2)
- RSBN1L (round spermatid basic protein 1 like)
- SIK3 (SIK family kinase 3)
- SLITRK4 (SLIT and NTRK like family member 4)
- SNRK (SNF related kinase)
- SRGAP2 (SLIT-ROBO Rho GTPase activating protein 2)
- STAM (signal transducing adaptor molecule)
- STYX (serine/threonine/tyrosine interacting protein)
- WDTC1 (WD and tetratricopeptide repeats 1)

Weak evidence from HITS-CLIP, PMID 22927820 (1):
- MMS22L (MMS22 like, DNA repair protein)

Weak evidence from HITS-CLIP, PMID 23313552 (10):
ALDH1A3, COPB2, DYNC1I2, HFE, KYNU, PARP15, RAB11FIP3, SHISA9, SOS1, XKR9

Weak evidence from HITS-CLIP, PMID 23706177 (2):
RS1 DIP2A

Weak evidence from HITS-CLIP, PMID 23824327 (55):
- IKBKG (inhibitor of nuclear factor kappa B kinase regulatory subunit gamma)
- PURA (purine rich element binding protein A)
- CD99 (CD99 molecule (Xg blood group))
- LRP8 (LDL receptor related protein 8)
- KANSL1 (KAT8 regulatory NSL complex subunit 1)
- SMCHD1 (structural maintenance of chromosomes flexible hinge domain containing 1)
- BRPF3 (bromodomain and PHD finger containing 3)
- SLCO1B3 (solute carrier organic anion transporter family member 1B3)
- PAPOLG (poly(A) polymerase gamma)
- MAPKAPK5 (MAPK activated protein kinase 5)
- USF3 (upstream transcription factor family member 3)
- LPAR3 (lysophosphatidic acid receptor 3)
- LILRB1 (leukocyte immunoglobulin like receptor B1)
- BEX4 (brain expressed X-linked 4)
- ZNF585A (zinc finger protein 585A)
- GPRIN3 (GPRIN family member 3)
- ZKSCAN4 (zinc finger with KRAB and SCAN domains 4)
- MTA3 (metastasis associated 1 family member 3)
- MOSMO (modulator of smoothened)
- DRC5 (dynein regulatory complex subunit 5)
- PHKA1 (phosphorylase kinase regulatory subunit alpha 1)
- STX7 (syntaxin 7)
- YAE1 (YAE1 maturation factor of ABCE1)
- TBCK (TBC1 domain containing kinase)
- MTPN (myotrophin)
- PKN2 (protein kinase N2)
- SLC1A4 (solute carrier family 1 member 4)
- NPBWR1 (neuropeptides B and W receptor 1)
- AGO3 (argonaute RISC catalytic component 3)
- CEP135 (centrosomal protein 135)
- TIPRL (TOR signaling pathway regulator)
- SCN4A (sodium voltage-gated channel alpha subunit 4)
- PHF8 (PHD finger protein 8)
- MAPK6 (mitogen-activated protein kinase 6)
- CSRNP3 (cysteine and serine rich nuclear protein 3)
- MVB12B (multivesicular body subunit 12B)
- DUSP6 (dual specificity phosphatase 6)
- TANK (TRAF family member associated NFKB activator)
- KRTAP4-9 (keratin associated protein 4-9)
- ATXN3 (ataxin 3)
- RUVBL2 (RuvB like AAA ATPase 2)
- KIAA1549L (KIAA1549 like)
- TBX4 (T-box transcription factor 4)
- DGKG (diacylglycerol kinase gamma)
- PAG1 (phosphoprotein membrane anchor with glycosphingolipid microdomains 1)
- AFAP1 (actin filament associated protein 1)
- ANGPTL2 (angiopoietin like 2)
- POLA2 (DNA polymerase alpha 2, accessory subunit)
- GCK (glucokinase)
- STK36 (serine/threonine kinase 36)
- MSH6 (mutS homolog 6)
- TSPAN1 (tetraspanin 1)
- RSF1 (remodeling and spacing factor 1)
- SLC7A11 (solute carrier family 7 member 11)
- KCNA4 (potassium voltage-gated channel subfamily A member 4)

Weak evidence from HITS-CLIP, PMID 24906430 (13):
CD2AP, CLEC14A, ENDOD1, FAM241A, ITGBL1, MED28, MYBPC1, NSUN3, OPHN1, RLN2, SPRY4, UGT2B4, WNT9A

Weak evidence from HITS-CLIP, PMID 27418678 (3):
HYCC2, INHBA, LANCL3

Weak evidence from PAR-CLIP, HITS-CLIP, PMID 21572407 (23):
ARF3 ARHGAP42 ASH1L BLOC1S4 CERCAM CLEC12A CYLD GABRG1 LDHAL6A LILRB2 NDUFA5 NDUFS1 NUP37 PALS2 PELP1 PLCXD1 RHCG SLC12A2 SV2B TIMM10 VEGFA ZNF551 ZNF562

Weak evidence from PAR-CLIP, PMID 20371350 (8):
- DLX2 (distal-less homeobox 2)
- KANSL1L (KAT8 regulatory NSL complex subunit 1 like)
- MDM2 (MDM2 proto-oncogene)
- MRPL35 (mitochondrial ribosomal protein L35)
- PGGT1B (protein geranylgeranyltransferase type I subunit beta)
- RNF11 (ring finger protein 11)
- RPS16 (ribosomal protein S16)
- WNK1 (WNK lysine deficient protein kinase 1)

Weak evidence from PAR-CLIP, PMID 21572407 (25):
- DSG2 (desmoglein 2)
- FASTKD4 (FASTK mitochondrial RNA regulator 4)
- VKORC1L1 (vitamin K epoxide reductase complex subunit 1L1)
- CD19 (CD19 molecule)
- TMEM106C (transmembrane protein 106C)
- OPN5 (opsin 5)
- ABHD18 (abhydrolase domain containing 18)
- GSK3B (glycogen synthase kinase 3 beta)
- NLRP8 (NLR family pyrin domain containing 8)
- DGKH (diacylglycerol kinase eta)
- ZNF264 (zinc finger protein 264)
- CRIM1 (cysteine rich transmembrane BMP regulator 1)
- IRS1 (insulin receptor substrate 1)
- RASSF6 (Ras association domain family member 6)
- IRF2BP2 (interferon regulatory factor 2 binding protein 2)
- CCT6A (chaperonin containing TCP1 subunit 6A)
- SUOX (sulfite oxidase)
- MGAT4C (MGAT4 family member C)
- NCOA7 (nuclear receptor coactivator 7)
- PCTP (phosphatidylcholine transfer protein)
- FKBP14 (FKBP prolyl isomerase 14)
- AASDHPPT (aminoadipate-semialdehyde dehydrogenase-phosphopantetheinyl transferase)
- ZNF136 (zinc finger protein 136)
- RBM12B (RNA binding motif protein 12B)
- CPEB2 (cytoplasmic polyadenylation element binding protein 2)

Weak evidence from PAR-CLIP, PMID 22012620 (8):
ZNF256, TP53INP1, BTG1, PTPRJ, SLC28A1, CCN2, ERCC8, PPIL3

Weak evidence from PAR-CLIP, PMID 22100165 (1):
- HAT1 (histone acetyltransferase 1)

Weak evidence from PAR-CLIP, PMID 22291592 (2):
ID2, ST3GAL5

Weak evidence from PAR-CLIP, PMID 23446348 (62):
AGPS, AJAP1, ANKRD44, ARID1B, BRI3BP, BRMS1L, CASD1, CCT4, CD180, CHRM3, COPS8, CREB1, CSMD1, DBT, DNAJB14, E2F8, ENTHD1, FBXO9, HHIP, HMGB2, IL6ST, INTU, KCNK1, KLHL15, KLHL23,
KPNA4, LCOR, LONRF3, LRRC63, MMADHC, MON1B, MYADM, NDST1, NEXMIF, NRBF2, PDCD10, PIAS1, PIK3CG, PIK3R1, PIP4P1, PITPNC1, PLAG1, PLEKHA3, PLRG1, RAI1, SCIN, SENP1, SFT2D2, SLC24A2, SLC35E3,
STARD8, TBPL1, TECRL, TSPAN2, VAMP4, VENTX, WDR17, WDR72, ZBED3, ZBTB20, ZC3H6, ZMYM2

Weak evidence from PAR-CLIP, PMID 23592263 (9):
- CDKN1B (cyclin dependent kinase inhibitor 1B)
- SHOC2 (SHOC2 leucine rich repeat scaffold protein)
- MTFR1 (mitochondrial fission regulator 1)
- SRI (sorcin)
- SLC38A2 (solute carrier family 38 member 2)
- SF3B3 (splicing factor 3b subunit 3)
- CD81 (CD81 molecule)
- ARAP2 (ArfGAP with RhoGAP domain, ankyrin repeat and PH domain 2)
- IGF1R (insulin like growth factor 1 receptor)

Weak evidence from PAR-CLIP, PMID 24398324 (1):
PPTC7

Weak evidence from PAR-CLIP, PMID 26701625 (2):
HNRNPU, ADCY9

Weak evidence from PAR-CLIP, PMID 27292025 (1):
- SMAD2 (SMAD family member 2)
